PFKM
Type: protein
Organism: Homo sapiens
Identifier: P08237
Protein name: ATP-dependent 6-phosphofructokinase, muscle type

Targets:
PFKM up-regulates the quantity of beta-D-fructofuranose 1,6-bisphosphate(4-) (small molecule) by chemical modification. PMID 16051738
PFKM down-regulates the quantity of β-D-fructose 6-phosphate (small molecule) by chemical modification. PMID 16051738